OOHL (cpd08639) in ModelSEED biochemistry

formula C12H19NO4, charge 0, mass 241.0; SMILES CCCCCC(=O)CC(=O)N[C@H]1CCOC1=O; InChIKey FXCMGCFNLNFLSH-JTQLQIEISA-N

Synonyms: N-(3-oxooctanoyl)-L-homoserine lactone; AAI; AAI-1; AI-1 (A. tumefaciens); N-(3-Oxooctanoyl)-L-homoserine lactone; N-(3-Oxooctanoyl)homoserine lactone; autoinducer 1 (A. tumefaciens)

KEGG C11841; MetaCyc CPD-10782

Formed in:
- S-Adenosyl-L-methionine + 3-oxooctanoyl-acp <=> H+ + 5-Methylthioadenosine + OOHL + ACP (rxn20811, EC 2.3.1.184)
Consumed in:
- H2O + OOHL => H+ + N-(3-oxooctanoyl)-L-homoserine (rxn17787, EC 3.1.1.81)
- H2O + OOHL <=> 2-Aminobutan-4-olide + 3-oxooctanoate (rxn20826, EC 3.5.1.97)
- H2O + OOHL <=> L-Homoserine lactone + 3-oxooctanoate (rxn46454)